Relations between molecules in a Homo sapiens pathway from NCI Pathway Interaction Database (part 1 of 2).
The pairs below are inferred automatically from reactions and complexes. Any citations are for those, not for the pair itself.

- Ca ++ affects PTK2B [PMID 12719447, 16199135, 16236484, 16452634]; RHOA [PMID 9029085, 9182672, 9600933, 10779358, 10980705, 11443056 and 17 more].
- GTP affects AKT1 [PMID 8524413, 8617294, 8978681, 9065430, 9108028, 9109420 and 14 more]; ARHGEF1 [PMID 9600933, 10480888, 11526402, 16595906]; PIK3CB [PMID 8052307, 8647803, 9305878, 9819398, 10506190, 12181443 and 1 more]; PIK3R1 [PMID 1375946, 1381348, 1655887, 1718989, 7499247, 7509794 and 62 more].
- sphingosine 1-phosphate affects PLCG1 [PMID 7513258, 9299537, 9681449, 10734310, 12761884]; RAC1 [PMID 7627555, 9808620, 9854026, 9860979, 10640397, 10727406 and 50 more].
- AKT1 changes the state of RAC1 [PMID 7627555, 9808620, 9860979, 10617634, 10727406, 11257116 and 45 more].
- ARHGEF1 changes the state of RHOA [PMID 1907371, 7479768, 7721814, 7753201, 8276860, 8297393 and 134 more].
- BCAR1 changes the state of RAC1 [PMID 7479768, 7627555, 7721814, 7753201, 7980444, 8276860 and 203 more].
- Each of BCL6, BCR, EDNRB changes the state of ARFGAP1 [PMID 1319997, 2558572, 3144974, 8474027, 9388229, 15143197 and 2 more]; CALM1, CALM2, CALM3 [PMID 1319997, 2558572, 3144974, 8474027, 12429574, 15143197 and 4 more]; CHN2 [PMID 1319997, 2558572, 3144974, 8474027, 15143197, 16452634 and 2 more]; HRAS [PMID 1319997, 1379346, 2558572, 3144974, 7637786, 7684828 and 32 more]; KRAS [PMID 1319997, 2558572, 3144974, 8474027, 10918068, 12782630 and 4 more]; NFATC2 [PMID 1319997, 2558572, 3144974, 8474027, 15117942, 15143197 and 2 more]; NRAS [PMID 1319997, 1379346, 2558572, 3144974, 8474027, 9228027 and 12 more]; PRKCA [PMID 1319997, 2558572, 3144974, 8319594, 8474027, 8486706 and 10 more]; PRKCB, PRKCG [PMID 1319997, 2558572, 3144974, 8319594, 8474027, 9296496 and 4 more]; PRKCD [PMID 1319997, 2558572, 3144974, 7935392, 8319594, 8474027 and 8 more]; PRKCE [PMID 1319997, 2558572, 3144974, 7737351, 8319594, 8474027 and 8 more]; PRKCH [PMID 1319997, 2558572, 3144974, 8319594, 8474027, 15143197 and 2 more]; PRKCQ [PMID 1319997, 2558572, 3144974, 3919143, 8319594, 8474027 and 8 more]; PRRT2 [PMID 1319997, 2558572, 3144974, 8474027, 10342794, 11532940 and 3 more]; RASGRP1 [PMID 1319997, 2558572, 3144974, 8474027, 9819387, 15143197 and 3 more]; RASGRP2 [PMID 1319997, 2558572, 3144974, 8474027, 10918068, 14702343 and 3 more]; RRAS [PMID 1319997, 2558572, 3144974, 8474027, 9228027, 10777492 and 10 more]; TRPC3 [PMID 1319997, 2558572, 3144974, 8474027, 10677043, 15143197 and 2 more].
- BLNK changes the state of ARFGAP1 [PMID 1319997, 1708307, 2558572, 3144974, 8125934, 8316840 and 21 more]; CALM1, CALM2, CALM3 [PMID 1319997, 1708307, 2558572, 3144974, 8125934, 8316840 and 23 more]; CHN2 [PMID 1319997, 1708307, 2558572, 3144974, 8125934, 8316840 and 21 more]; HRAS [PMID 1319997, 1379346, 1708307, 2558572, 3144974, 7637786 and 51 more]; KRAS [PMID 1319997, 1708307, 2558572, 3144974, 8125934, 8316840 and 23 more]; NFATC2 [PMID 1319997, 1708307, 2558572, 3144974, 8125934, 8316840 and 21 more]; NRAS [PMID 1319997, 1379346, 1708307, 2558572, 3144974, 8125934 and 31 more]; PRKCA [PMID 1319997, 1374290, 1376928, 1599430, 1705565, 1708307 and 48 more]; PRKCB [PMID 1319997, 1374290, 1376928, 1599430, 1705565, 1708307 and 39 more]; PRKCD [PMID 1319997, 1374290, 1376928, 1599430, 1705565, 1708307 and 38 more]; PRKCE [PMID 1319997, 1374290, 1376928, 1599430, 1705565, 1708307 and 38 more]; PRKCG [PMID 1319997, 1374290, 1376928, 1599430, 1705565, 1708307 and 35 more]; PRKCH [PMID 1319997, 1374290, 1376928, 1599430, 1705565, 1708307 and 32 more]; PRKCQ [PMID 1319997, 1374290, 1376928, 1599430, 1705565, 1708307 and 38 more]; PRRT2 [PMID 1319997, 1708307, 2558572, 3144974, 8125934, 8316840 and 22 more]; RASGRP1 [PMID 1319997, 1374290, 1376928, 1599430, 1705565, 1708307 and 40 more]; RASGRP2 [PMID 1319997, 1374290, 1376928, 1599430, 1705565, 1708307 and 34 more]; RRAS [PMID 1319997, 1708307, 2558572, 3144974, 8125934, 8316840 and 29 more]; TRPC3 [PMID 1319997, 1374290, 1376928, 1599430, 1705565, 1708307 and 36 more].
- BTK changes the state of ARFGAP1 [PMID 1319997, 1708307, 2558572, 3144974, 8125934, 8316840 and 21 more]; CALM1, CALM2, CALM3 [PMID 1319997, 1708307, 2558572, 3144974, 8125934, 8316840 and 23 more]; CHN2 [PMID 1319997, 1708307, 2558572, 3144974, 8125934, 8316840 and 21 more]; HRAS [PMID 1319997, 1379346, 1708307, 2558572, 3144974, 7637786 and 51 more]; KRAS [PMID 1319997, 1708307, 2558572, 3144974, 8125934, 8316840 and 23 more]; NFATC2 [PMID 1319997, 1708307, 2558572, 3144974, 8125934, 8316840 and 21 more]; NRAS [PMID 1319997, 1379346, 1708307, 2558572, 3144974, 8125934 and 31 more]; PRKCA [PMID 1319997, 1374290, 1376928, 1599430, 1705565, 1708307 and 54 more]; PRKCB [PMID 1319997, 1374290, 1376928, 1599430, 1705565, 1708307 and 45 more]; PRKCD [PMID 1319997, 1374290, 1376928, 1599430, 1705565, 1708307 and 54 more]; PRKCE [PMID 1319997, 1374290, 1376928, 1599430, 1705565, 1708307 and 45 more]; PRKCG [PMID 1319997, 1374290, 1376928, 1599430, 1705565, 1708307 and 35 more]; PRKCH [PMID 1319997, 1374290, 1376928, 1599430, 1705565, 1708307 and 32 more]; PRKCQ [PMID 1319997, 1374290, 1376928, 1599430, 1705565, 1708307 and 47 more]; PRRT2 [PMID 1319997, 1708307, 2558572, 3144974, 8125934, 8316840 and 22 more]; RASGRP1 [PMID 1319997, 1374290, 1376928, 1599430, 1705565, 1708307 and 48 more]; RASGRP2 [PMID 1319997, 1374290, 1376928, 1599430, 1705565, 1708307 and 42 more]; RRAS [PMID 1319997, 1708307, 2558572, 3144974, 8125934, 8316840 and 29 more]; TRPC3 [PMID 1319997, 1374290, 1376928, 1599430, 1705565, 1708307 and 43 more].
- Each of CD79A, CD79B changes the state of ARFGAP1 [PMID 1319997, 2558572, 3144974, 8474027, 9388229, 15143197 and 2 more]; CALM1, CALM2, CALM3 [PMID 1319997, 2558572, 3144974, 8474027, 12429574, 15143197 and 4 more]; CHN2 [PMID 1319997, 2558572, 3144974, 8474027, 15143197, 16452634 and 2 more]; HRAS [PMID 1319997, 1379346, 2558572, 3144974, 7637786, 7684828 and 32 more]; KRAS [PMID 1319997, 2558572, 3144974, 8474027, 10918068, 12782630 and 4 more]; NFATC2 [PMID 1319997, 2558572, 3144974, 8474027, 15117942, 15143197 and 2 more]; NRAS [PMID 1319997, 1379346, 2558572, 3144974, 8474027, 9228027 and 12 more]; PRKCA [PMID 1319997, 1374290, 1376928, 1599430, 1705565, 2011584 and 29 more]; PRKCB [PMID 1319997, 1374290, 1376928, 1599430, 1705565, 2011584 and 20 more]; PRKCD [PMID 1319997, 1374290, 1376928, 1599430, 1705565, 2011584 and 19 more]; PRKCE [PMID 1319997, 1374290, 1376928, 1599430, 1705565, 2011584 and 19 more]; PRKCG [PMID 1319997, 1374290, 1376928, 1599430, 1705565, 2011584 and 16 more]; PRKCH [PMID 1319997, 1374290, 1376928, 1599430, 1705565, 2011584 and 13 more]; PRKCQ [PMID 1319997, 1374290, 1376928, 1599430, 1705565, 2011584 and 19 more]; PRRT2 [PMID 1319997, 2558572, 3144974, 8474027, 10342794, 11532940 and 3 more]; RASGRP1 [PMID 1319997, 1374290, 1376928, 1599430, 1705565, 2011584 and 21 more]; RASGRP2 [PMID 1319997, 1374290, 1376928, 1599430, 1705565, 2011584 and 15 more]; RRAS [PMID 1319997, 2558572, 3144974, 8474027, 9228027, 10777492 and 10 more]; TRPC3 [PMID 1319997, 1374290, 1376928, 1599430, 1705565, 2011584 and 17 more].
- CRK changes the state of RAC1 [PMID 7479768, 7627555, 7721814, 7753201, 8643598, 8810315 and 157 more].
- EDN1 changes the state of ARFGAP1 [PMID 1319997, 2558572, 3144974, 8474027, 9388229, 15143197 and 2 more]; CALM1 [PMID 1319997, 2558572, 3144974, 8474027, 12429574, 15143197 and 7 more]; CALM2, CALM3 [PMID 1319997, 2558572, 3144974, 8474027, 12429574, 15143197 and 4 more]; CHN2 [PMID 1319997, 2558572, 3144974, 8474027, 15143197, 16452634 and 2 more]; HRAS [PMID 1319997, 1379346, 2558572, 3144974, 7637786, 7684828 and 32 more]; KRAS [PMID 1319997, 2558572, 3144974, 8474027, 10918068, 12782630 and 4 more]; NFATC2 [PMID 1319997, 2558572, 3144974, 8474027, 15117942, 15143197 and 2 more]; NRAS [PMID 1319997, 1379346, 2558572, 3144974, 8474027, 9228027 and 12 more]; PRKCA [PMID 1319997, 2558572, 3144974, 8319594, 8474027, 8486706 and 10 more]; PRKCB, PRKCG [PMID 1319997, 2558572, 3144974, 8319594, 8474027, 9296496 and 4 more]; PRKCD [PMID 1319997, 2558572, 3144974, 7935392, 8319594, 8474027 and 8 more]; PRKCE [PMID 1319997, 2558572, 3144974, 7737351, 8319594, 8474027 and 8 more]; PRKCH [PMID 1319997, 2558572, 3144974, 8319594, 8474027, 15143197 and 2 more]; PRKCQ [PMID 1319997, 2558572, 3144974, 3919143, 8319594, 8474027 and 8 more]; PRRT2 [PMID 1319997, 2558572, 3144974, 8474027, 10342794, 11532940 and 3 more]; RAC1 [PMID 7627555, 9808620, 9860979, 10364236, 10727406, 10766830 and 44 more]; RASGRP1 [PMID 1319997, 2558572, 3144974, 8474027, 9819387, 15143197 and 3 more]; RASGRP2 [PMID 1319997, 2558572, 3144974, 8474027, 10918068, 14702343 and 3 more]; RRAS [PMID 1319997, 2558572, 3144974, 8474027, 9228027, 10777492 and 10 more]; TRPC3 [PMID 1319997, 2558572, 3144974, 8474027, 10677043, 15143197 and 2 more].
- EDNRA changes the state of ARFGAP1 [PMID 1319997, 2558572, 3144974, 8474027, 9388229, 15143197 and 2 more]; CALM1, CALM2, CALM3 [PMID 1319997, 2558572, 3144974, 8474027, 12429574, 15143197 and 4 more]; CHN2 [PMID 1319997, 2558572, 3144974, 8474027, 15143197, 16452634 and 2 more]; HRAS [PMID 1319997, 1379346, 2558572, 3144974, 7637786, 7684828 and 32 more]; KRAS [PMID 1319997, 2558572, 3144974, 8474027, 10918068, 12782630 and 4 more]; NFATC2 [PMID 1319997, 2558572, 3144974, 8474027, 15117942, 15143197 and 2 more]; NRAS [PMID 1319997, 1379346, 2558572, 3144974, 8474027, 9228027 and 12 more]; PRKCA [PMID 1319997, 2558572, 3144974, 8319594, 8474027, 8486706 and 10 more]; PRKCB, PRKCG [PMID 1319997, 2558572, 3144974, 8319594, 8474027, 9296496 and 4 more]; PRKCD [PMID 1319997, 2558572, 3144974, 7935392, 8319594, 8474027 and 8 more]; PRKCE [PMID 1319997, 2558572, 3144974, 7737351, 8319594, 8474027 and 8 more]; PRKCH [PMID 1319997, 2558572, 3144974, 8319594, 8474027, 15143197 and 2 more]; PRKCQ [PMID 1319997, 2558572, 3144974, 3919143, 8319594, 8474027 and 8 more]; PRRT2 [PMID 1319997, 2558572, 3144974, 8474027, 10342794, 11532940 and 3 more]; RAC1 [PMID 7627555, 9808620, 9860979, 10364236, 10727406, 10766830 and 44 more]; RASGRP1 [PMID 1319997, 2558572, 3144974, 8474027, 9819387, 15143197 and 3 more]; RASGRP2 [PMID 1319997, 2558572, 3144974, 8474027, 10918068, 14702343 and 3 more]; RRAS [PMID 1319997, 2558572, 3144974, 8474027, 9228027, 10777492 and 10 more]; TRPC3 [PMID 1319997, 2558572, 3144974, 8474027, 10677043, 15143197 and 2 more].
- EGFR changes the state of HRAS [PMID 1371879, 1377053, 1569084, 1645724, 1721591, 1898771 and 118 more]; PDPK1 [PMID 1374684, 1381348, 2466336, 2833705, 7543144, 7624799 and 118 more].
- GAB1 changes the state of AKT1 [PMID 1374684, 1381348, 1652056, 2466336, 2833705, 7543144 and 193 more]; PDPK1 [PMID 1374684, 1381348, 1652056, 2466336, 2833705, 7543144 and 147 more]; PLCG1 [PMID 1374684, 1381348, 1656221, 2466336, 2833705, 7513258 and 148 more]; RAC1 [PMID 1374684, 1381348, 1652056, 2466336, 2833705, 7479768 and 354 more].
- Each of GNA11, GNA14, GNA15, GNAQ changes the state of ARFGAP1 [PMID 1319997, 2558572, 3144974, 8474027, 9388229, 15143197 and 2 more]; CALM1, CALM2, CALM3 [PMID 1319997, 2558572, 3144974, 8474027, 12429574, 15143197 and 4 more]; CHN2 [PMID 1319997, 2558572, 3144974, 8474027, 15143197, 16452634 and 2 more]; HRAS [PMID 1319997, 1379346, 2558572, 3144974, 7637786, 7684828 and 32 more]; KRAS [PMID 1319997, 2558572, 3144974, 8474027, 10918068, 12782630 and 4 more]; NFATC2 [PMID 1319997, 2558572, 3144974, 8474027, 15117942, 15143197 and 2 more]; NRAS [PMID 1319997, 1379346, 2558572, 3144974, 8474027, 9228027 and 12 more]; PLCG1 [PMID 7513258, 9299537, 9681449, 10734310, 12761884]; PRKCA [PMID 1319997, 1333955, 1644792, 2550068, 2558572, 2841328 and 42 more]; PRKCB [PMID 1319997, 1333955, 1644792, 2550068, 2558572, 2841328 and 34 more]; PRKCD [PMID 1319997, 1333955, 1644792, 2550068, 2558572, 2841328 and 43 more]; PRKCE [PMID 1319997, 1333955, 1644792, 2550068, 2558572, 2841328 and 34 more]; PRKCG [PMID 1319997, 1333955, 1644792, 2550068, 2558572, 2841328 and 25 more]; PRKCH [PMID 1319997, 1333955, 1644792, 2550068, 2558572, 2841328 and 22 more]; PRKCQ [PMID 1319997, 1333955, 1644792, 2550068, 2558572, 2841328 and 36 more]; PRRT2 [PMID 1319997, 2558572, 3144974, 8474027, 10342794, 11532940 and 3 more]; RASGRP1 [PMID 1319997, 1333955, 1644792, 2550068, 2558572, 2841328 and 37 more]; RASGRP2 [PMID 1319997, 1333955, 1644792, 2550068, 2558572, 2841328 and 31 more]; RRAS [PMID 1319997, 2558572, 3144974, 8474027, 9228027, 10777492 and 10 more]; TRPC3 [PMID 1319997, 1333955, 1644792, 2550068, 2558572, 2841328 and 32 more].
- Each of GNA12, GNA13 changes the state of ARHGEF1 [PMID 9600933, 10480888, 11526402, 16595906].
- Each of GNAI1, GNAI2, GNAI3, GNAO1, GNAZ changes the state of ADCY1, ADCY2, ADCY3, ADCY4, ADCY5, ADCY6, ADCY7, ADCY8, ADCY9 [PMID 2551506, 7476905, 11040035]; HRAS [PMID 7806540, 7809106, 7983051, 8114695, 8144662, 8196603 and 6 more]; PLCG1 [PMID 7513258, 9299537, 9681449, 10734310, 12761884]; PTK2B [PMID 1883394, 8125934, 9846481, 10677043, 11287959, 11972023 and 12 more].
- Each of GNB1, GNG2 changes the state of AKT1 [PMID 1374684, 1381348, 1652056, 2466336, 2833705, 7543144 and 183 more]; HRAS [PMID 1549362, 1652056, 2116237, 2121370, 2833817, 7637787 and 67 more]; PIK3CB, PIK3R1 [PMID 7637810, 8086421, 8090789, 8382774, 8617750, 8647803 and 23 more]; RAC1 [PMID 1374684, 1381348, 1652056, 2466336, 2833705, 7543144 and 198 more].
- GSK3B changes the state of MAPT [PMID 7706316, 8318230, 8506352, 8858002, 8930358, 8999860 and 281 more].
- Each of HRAS, KRAS, NRAS changes the state of AKT1 [PMID 1652056, 7637810, 7982920, 8052307, 8524413, 8617294 and 63 more]; RAC1 [PMID 1652056, 7627555, 7982920, 8052307, 9029085, 9307042 and 67 more].
- INPP5D changes the state of ARFGAP1 [PMID 1319997, 2558572, 3144974, 8474027, 9388229, 15143197 and 2 more]; CALM1, CALM2, CALM3 [PMID 1319997, 2558572, 3144974, 8474027, 12429574, 15143197 and 4 more]; CHN2 [PMID 1319997, 2558572, 3144974, 8474027, 15143197, 16452634 and 2 more]; HRAS [PMID 1319997, 1379346, 2558572, 3144974, 7637786, 7684828 and 47 more]; KRAS [PMID 1319997, 2558572, 3144974, 8474027, 10918068, 12782630 and 4 more]; NFATC2 [PMID 1319997, 2558572, 3144974, 8474027, 15117942, 15143197 and 2 more]; NRAS [PMID 1319997, 1379346, 2558572, 3144974, 8474027, 9228027 and 12 more]; PRKCA [PMID 1319997, 1334462, 2196173, 2558572, 3144974, 8319594 and 14 more]; PRKCB [PMID 1319997, 1334462, 2196173, 2558572, 3144974, 8319594 and 8 more]; PRKCD [PMID 1319997, 1334462, 2196173, 2558572, 3144974, 7499357 and 22 more]; PRKCE [PMID 1319997, 1334462, 2196173, 2558572, 3144974, 7737351 and 13 more]; PRKCG [PMID 1319997, 2558572, 3144974, 8319594, 8474027, 9296496 and 4 more]; PRKCH [PMID 1319997, 2558572, 3144974, 8319594, 8474027, 15143197 and 2 more]; PRKCQ [PMID 1319997, 1334462, 2196173, 2558572, 3144974, 3919143 and 15 more]; PRRT2 [PMID 1319997, 2558572, 3144974, 8474027, 10342794, 11532940 and 3 more]; RASGRP1 [PMID 1319997, 1334462, 2196173, 2558572, 3144974, 8474027 and 9 more]; RASGRP2 [PMID 1319997, 1334462, 2196173, 2558572, 3144974, 8474027 and 9 more]; RRAS [PMID 1319997, 2558572, 3144974, 8474027, 9228027, 10777492 and 10 more]; TRPC3 [PMID 1319997, 1334462, 2196173, 2558572, 3144974, 8474027 and 7 more].
- LPAR1 changes the state of CASP3 [PMID 9765224, 14673001, 15470142, 15936998, 16440330, 16890224]; CXCL8; EGFR, GAB1, PIK3CB, PIK3R1 [PMID 10551845]; FOS, JUN [PMID 11739397, 15757900, 16197369, 16474180]; GNA12, GNA13, GNAI1, GNAI2, GNAI3, GNAO1, GNAZ, GNB1, GNG2 [PMID 9600933]; NFKBIA, RELA [PMID 15280372]; PLD2 [PMID 1637305, 10420989, 11243883].
- LPAR2 changes the state of CXCL8, GNA11, GNA14, GNA15, GNAQ; EGFR, GAB1, PIK3CB, PIK3R1 [PMID 10551845]; FOS, JUN [PMID 11739397, 15757900, 16197369, 16474180]; NFKBIA, RELA [PMID 15280372]; PLCB3 [PMID 15143197]; PLD2 [PMID 1637305, 10420989, 11243883]; RHOA [PMID 9029085, 9600933, 10779358, 11443056, 11777936, 11779461 and 12 more].
- LPAR3 changes the state of CASP3 [PMID 9765224, 14673001, 15470142, 15936998, 16440330, 16890224]; CXCL8, GNA11, GNA14, GNA15, GNAQ; EGFR, GAB1, PIK3CB, PIK3R1 [PMID 10551845]; FOS, JUN [PMID 11739397, 15757900, 16197369, 16474180]; NFKBIA, RELA [PMID 15280372]; PLD2 [PMID 1637305, 10420989, 11243883].
- LYN changes the state of ARFGAP1 [PMID 1319997, 1708307, 2558572, 3144974, 8125934, 8316840 and 21 more]; CALM1, CALM2, CALM3 [PMID 1319997, 1708307, 2558572, 3144974, 8125934, 8316840 and 23 more]; CHN2 [PMID 1319997, 1708307, 2558572, 3144974, 8125934, 8316840 and 21 more]; HRAS [PMID 1319997, 1371879, 1377053, 1379346, 1569084, 1708307 and 150 more]; KRAS [PMID 1319997, 1371879, 1377053, 1569084, 1708307, 1721591 and 130 more]; NFATC2 [PMID 1319997, 1708307, 2558572, 3144974, 8125934, 8316840 and 21 more]; NRAS [PMID 1319997, 1371879, 1377053, 1379346, 1569084, 1708307 and 134 more]; PRKCA [PMID 1319997, 1334462, 1708307, 2196173, 2558572, 3144974 and 38 more]; PRKCB [PMID 1319997, 1334462, 1708307, 2196173, 2558572, 3144974 and 32 more]; PRKCD [PMID 1319997, 1334462, 1708307, 2196173, 2558572, 3144974 and 47 more]; PRKCE [PMID 1319997, 1334462, 1708307, 2196173, 2558572, 3144974 and 37 more]; PRKCG [PMID 1319997, 1708307, 2558572, 3144974, 8125934, 8316840 and 23 more]; PRKCH [PMID 1319997, 1708307, 2558572, 3144974, 8125934, 8316840 and 21 more]; PRKCQ [PMID 1319997, 1334462, 1708307, 2196173, 2558572, 3144974 and 39 more]; PRRT2 [PMID 1319997, 1708307, 2558572, 3144974, 8125934, 8316840 and 22 more]; RASGRP1 [PMID 1319997, 1334462, 1708307, 2196173, 2558572, 3144974 and 33 more]; RASGRP2 [PMID 1319997, 1334462, 1708307, 2196173, 2558572, 3144974 and 33 more]; RRAS [PMID 1319997, 1708307, 2558572, 3144974, 8125934, 8316840 and 29 more]; TRPC3 [PMID 1319997, 1334462, 1708307, 2196173, 2558572, 3144974 and 31 more].

Genes (100): ADCY1, ADCY2, ADCY3, ADCY4, ADCY5, ADCY6, ADCY7, ADCY8, ADCY9, ADRA1B, AKT1, ARFGAP1, ARHGEF1, BCAR1, BCL6, BCR, BLNK, BTK, CALM1, CALM2, CALM3, CASP3, CD79A, CD79B, CHN2, CRK, CXCL8, EDN1, EDNRA, EDNRB, EGFR, FOS, GAB1, GNA11, GNA12, GNA13, GNA14, GNA15, GNAI1, GNAI2, GNAI3, GNAO1, GNAQ, GNAZ, GNB1, GNG2, GSK3B, HBEGF, HRAS, INPP5D, JUN, KRAS, LPAR1, LPAR2, LPAR3, LYN, MAPK1, MAPK3, MAPT, MMP2, NFATC2, NFKB1, NFKBIA, NHERF2, NRAS, PDPK1, PIK3C2B, PIK3CA, PIK3CB, PIK3R1, PLCB1, PLCB2, PLCB3, PLCG1, PLCG2, PLD2, PRKCA, PRKCB, PRKCD, PRKCE, PRKCG, PRKCH, PRKCQ, PRKD1, PRRT2, PTEN, PTK2, PTK2B, PXN, RAC1, RASGRP1, RASGRP2, RELA, RHOA, RRAS, SRC, SYK, TIAM1, TRIP6, TRPC3
Small molecules (5): 1-phosphatidyl-1D-myo-inositol 3,4,5-trisphosphate; 1D-myo-inositol 1,4,5-trisphosphate; Ca ++; GTP; sphingosine 1-phosphate

Pathway: LPA receptor mediated events